Caption: Isoprenoid synthesis genes down-regulated in rice roots colonised by H. seropedicae. The names of the genes differentially expressed are shown and the numbers in parentheses represent the fold change. The components of the MEP pathway leading to geranylgeranyl diphosphate synthesis and the diterpenoid- phytoalexin pathway are: G3P, glyceraldehyde-3-phosphate; DXP, 1-deoxy-D-xylulose 5-phosphate; MEP, 2-C-methyl-D-erythritol 4-phosphate; CDP-ME, 4-(cytidine 5-diphospho)-2-C-methyl-D-erythritol; CDP-ME2P, 2-phospho-4-(cytidine 5′-diphospho)-2-C-methyl-D-erythritol; MEC-DP, 2-C-methyl-D-erythritol 2,4-cyclodiphosphate; HMBDP, 1-hydroxy-2-methyl-2-butenyl 4-diphosphate; IPP, isopentenyl diphosphate; DMAPP, dimethylallyl diphosphate; GGDP, geranylgeranyl diphosphate; and CDP, copalyl diphosphate. Enzymes are indicated in rose coloured circles: DXS, 1-deoxy-D-xylulose 5-phosphate synthase; DXR, DXP reductoisomerase; CMS, CDP-ME synthase; CMK, CDP-ME kinase; MCS, MECDP synthase; HDS, HMBDP synthase; HDR, HMBDP reductase; IPI, IPP isomerase; GGPS, GGDP synthase; OsCyc1, syn-CDP synthase; OsCyc2, ent-CDP synthase; OsDTC2, stemar-13-ene synthase.
Paper: Modulation of defence and iron homeostasis genes in rice roots by the diazotrophic endophyte Herbaspirillum seropedicae. Liziane Cristina Campos Brusamarello-Santos, et al. Sci Rep. 2019;9:10573. PMC6646362, F3
Pathway figure: Isoprenoid synthesis genes down-regulated in rice roots colonised by H
